MAPT-SGK1-YWHAQ complex
Homo sapiens, CORUM

The microtubule-associated protein, TAU/MAPT, is involved in numerous neuronal processes such as vesicle transport, microtubule-plasma membrane interaction and the intracellular localization of proteins. 14-3-3 scaffolds tau with SGK1 to facilitate the phosphorylation of tau at Ser214 and to regulate its subcellular localization (PMID: 15650334).

Synonyms: 14-3-3q-SGK1-tau complex
Functions: microtubule associated complex; tau protein binding; 14-3-3 protein binding; protein serine/threonine kinase binding
Drugs: Flortaucipir F 18 is the only approved PET tracer compound for the visualisation of tau aggregation (PMID: 37330290). It binds to paired helical filaments of tau in aging and Alzheimer's disease (PMID: 30704514).
Cell line: cDNA expressed in COS-1 cells
Purification: pull down
Reference: PMID 15650334

Subunits (3):
- MAPT (microtubule associated protein tau): Microtubule-associated protein tau
- SGK1 (serum/glucocorticoid regulated kinase 1): Serine/threonine-protein kinase Sgk1
- YWHAQ (tyrosine 3-monooxygenase/tryptophan 5-monooxygenase activation protein theta): 14-3-3 protein theta
